GDP-valienol (cpd34998) in ModelSEED biochemistry

formula C17H23N5O15P2, charge -2, mass 599.341; SMILES Nc1nc2c(ncn2[C@@H]2O[C@H](COP(=O)([O-])OP(=O)([O-])O[C@H]3C=C(CO)[C@@H](O)[C@H](O)[C@H]3O)[C@@H](O)[C@H]2O)c(=O)[nH]1; InChIKey SBXHHXUHVHYPDE-WPOGMVEHSA-L

Synonyms: 5'-O-{[({[(1S,4R,5S,6R)-4,5,6-trihydroxy-3-(hydroxymethyl)cyclohex-2-en-1-yl]oxy}phosphinato)oxy]phosphinato}guanosine

MetaCyc CPD-18787; ChEBI 91253

Formed in:
- GTP + H+ + (1S,4R,5S,6R)-4,5,6-trihydroxy-3-(hydroxymethyl)cyclohex-2-en-1-yl phosphate <=> PPi + GDP-valienol (rxn42978, EC 2.7.7.91)
Consumed in:
- validamine 7-phosphate + GDP-valienol <=> GDP + H+ + validoxylamine A 7'-phosphate (rxn46543, EC 2.5.1.135)